Events in order:
1. Molecular initiating event: Inhibition of tyrosinase [molecular level]
2. Key event: Reduction of L-Dopaquinone [cellular level]
3. Key event: Reduction in melanin level [cellular level]
4. Key event: Reduction of melanosome level [tissue level]
5. Key event: Reduction fo Pigmentation pattern [individual level]
6. Adverse outcome: Decrease, Population growth rate [population level]

Causal links:
- Inhibition of tyrosinase -> Reduction of L-Dopaquinone (adjacent, evidence high, quantitative understanding high)
- Reduction of L-Dopaquinone -> Reduction in melanin level (adjacent, evidence high, quantitative understanding high)
- Reduction in melanin level -> Reduction of melanosome level (adjacent, evidence high, quantitative understanding high)
- Reduction of melanosome level -> Reduction fo Pigmentation pattern (adjacent, evidence high, quantitative understanding high)
- Reduction fo Pigmentation pattern -> Decrease, Population growth rate (adjacent, evidence moderate, quantitative understanding low)

Prototypical stressors: 1-phenyl 2-thiourea

Taxa (evidence): fish (high)
Life stages: Not Otherwise Specified
Sex: Mixed (moderate)

Name: Inhibition of tyrosinase leads to decreased population in fish
Adverse outcome pathway 292, AOP-Wiki. Short name: tyrosinase, fish
OECD status: Under Development

Abstract:
This AOP is designed to estimate changes in population trajectory of fishes resulting from the inhibition of the enzyme tyrosinase (TYR), which is rate-limiting in the control of melanogenesis. Since tyrosinase inhibition leads to the decrease of DOPAquinone synthesis, tyrosinase inhibition by unknown or known chemicals will lead to L DOPA quinone inhibition and decrease of eu - and pheo -melanogenesis. Subsequently, these KEs possibly lead to the decline of teleost population. Hence this AOP could support the use of an in vitro high throughput screening assay for tyrosinase inhibition to identify chemicals that may reduce pigmentation in fish leaving them vulnerable to predation and unable to perform important social behaviors important to their survival and reproduction. Decreased population trajectory resulting from reduced pigmentation patterns in the fish body is a potential endpoint for eco-toxicity. The proposed endpoint will provide useful high throughput risk assessment screening tools for potential chemicals. Consequently, this AOP can be applied to the prediction of eco-toxicity caused by the inhibition of TYR.

Background:
The present AOP shows a tyrosinase (TYR) inhibition-mediated adverse outcome (AO) in fishes. TYR is the rate-limiting enzyme controlling the induction of melanogenesis in diverse colored patterns in aquatic organisms. The significant reactions of TYR can be considered that the tyrosinase inhibitor-induced depigmentation reduces the trajectory of fishes. Acknowledgements: This research was supported by the National Research Council of Science & Technology(NST) grant by the Korea government (MSIP) (No. CAP-17-01-KIST Europe)

Regulatory relevance (Decrease, Population growth rate):
Maintenance of sustainable fish and wildlife populations (i.e., adequate to ensure long-term delivery of valued ecosystem services) is a widely accepted regulatory goal upon which risk assessments and risk management decisions are based.

Overall assessment:
To do
Building the AOP frame | Development of KEs
Production of experimental data
Overall assessment of the AOP | Biological domain of applicability
Essentiality of all KEs
Evidence supporting all KERs
Quantitative WoE considerations
Quantitative understanding for each KER

Essentiality of the key events:
Inhibition of TYR (KER 1627) can be caused by chemical inhibitors such as 1-phenyl 2-thiourea (PTU), sesamol, arbutin, Kojic acid, bis(4-hydroxybenzyl) and etc. (J. Karlsson et al., 2001; W. C. Chen et al., 2015; Baek and Lee, 2015; S. H. Cha et al., 2011).
TYR inhibition as Key event 1891, the MIE for the present AOP, results in reduction of L-Dopaquinone level in the melanocyte via inhibition of L-DOPA oxidation moreover, it results in attenuation of eumelanin and pheomelanin biosynthesis (T. S. Chang, 2012; J. Choi and J. G. Jee, 2015; S. Y. Lee, 2016; A. J. Winder and H. Harris, 1991; W. C. Chen et al., 2015).
There are perhaps a non-adjacent relationship linking event 1629 to event 1631 that the lowered level of melanin biosynthesis by TYR inhibition simultaneously leads to depigmentation in skin tissue and diminished pigmentation pattern in the fish body (L. E. Jao et al., 2013; S. Y. Wu et al., 2015; S. H. Baek and S. H. Lee, 2015; W. C. Chen et al., 2015; D. C. Kim et al., 2017).

Weight of evidence:
First, TYR can convert L-tyrosine directly to L-3,4-dihydroxyphenylalanine (L-DOPA) which is a precursor of (2S)-2-Amino-3-(3,4-dioxocyclohexa-1,5-dien-1-yl)propanoic acid (L-Dopaquinone) synthesis; Second, TYR catalyzes the oxidation of L-DOPA to the L-Dopaquinone which is the reactive intermediate for the eumelanin and pheomelanin synthesis. Pigment patterns in common fishes usually play a significant role to communicate within species, intersexual interactions, escape potential in the eyes of predators and finding shoal mate (Price et al., 2008; C. L. Peichel et al., 2004; R. E. Engeszer et al., 2004)

Quantitative considerations:
It will be come soon,

Potential applications:
In fish as behavioral ecology, color patterns are often multi-component signals, composed of pigment-based and physiological regulation that can be used to communicate in both inter- and intrasexual interactions in population. This endpoint is essential and useful for screening of pigmentation effects on the photosensitive context for skin toxicity screening and relevant to teratogenic effects.

References:
References
Karlsson, J., et al. (2001). Generating transparent zebrafish: a refined method to improve detection of gene expression during embryonic development. Marine Biotechnology, 3(6), 522-527.
Chen, W. C., et al. (2015). Discovery of highly potent tyrosinase inhibitor, T1, with significant anti-melanogenesis ability by zebrafish in vivo assay and computational molecular modeling. Scientific reports, 5, 7995.
Baek, S. H., & Lee, S. H. (2015). Sesamol decreases melanin biosynthesis in melanocyte cells and zebrafish: Possible involvement of MITF via the intracellular cAMP and p38/JNK signalling pathways. Experimental dermatology, 24(10), 761-766.
Cha, S. H., et al. (2011). Screening of marine algae for potential tyrosinase inhibitor: those inhibitors reduced tyrosinase activity and melanin synthesis in zebrafish. The Journal of dermatology, 38(4), 354-363.
Chang, T. S. (2012). Natural melanogenesis inhibitors acting through the down-regulation of tyrosinase activity. Materials, 5(9), 1661-1685.
Choi, J., & Jee, J. G. (2015). Repositioning of thiourea-containing drugs as tyrosinase inhibitors. International journal of molecular sciences, 16(12), 28534-28548.
Lee, S. Y., Baek, N., & Nam, T. G. (2016). Natural, semisynthetic and synthetic tyrosinase inhibitors. Journal of enzyme inhibition and medicinal chemistry, 31(1), 1-13.
Winder, A. J., & Harris, H. (1991). New assays for the tyrosine hydroxylase and dopa oxidase activities of tyrosinase. European journal of biochemistry, 198(2), 317-326.
Chen, W. C., et al. (2015). Discovery highly potent tyrosinase inhibitor, T1, with significant anti-melanogenesis ability by zebrafish in vivo assay and computational molecular modeling. Scientific reports, 5, 7995.
Jao, L. E., et al. (2013). Efficient multiplex biallelic zebrafish genome editing using a CRISPR nuclease system. Proceedings of the National Academy of Sciences, 110(34), 13904-13909.
Wu, S. Y., et al. (2015). 4-(Phenylsulfanyl) butan-2-one suppresses melanin synthesis and melanosome maturation in vitro and in vivo. International journal of molecular sciences, 16(9), 20240-20257.
Baek, S. H., & Lee, S. H. (2015). Sesamol decreases melanin biosynthesis in melanocyte cells and zebrafish: Possible involvement of MITF via the intracellular cAMP and p38/JNK signalling pathways. Experimental dermatology, 24(10), 761-766.
Chen, W. C., et al. (2015). Discovery of highly potent tyrosinase inhibitor, T1, with significant anti-melanogenesis ability by zebrafish in vivo assay and computational molecular modeling. Scientific reports, 5, 7995.
Kim, D. C., et al. (2017). p-coumaric acid potently down-regulates zebrafish embryo pigmentation: Comparison of in vivo assay and computational molecular modeling with phenylthiourea. Biomedical Science Letters, 23(1), 8-16.
Price, A. C., et al. (2008). Pigments, patterns, and fish behavior. Zebrafish, 5(4), 297-307.
Peichel, C. L. (2004). Social behavior: how do fish find their shoal mate?. Current Biology, 14(13), R503-R504.
Engeszer, R. E., et al. (2004). Learned social preference in zebrafish. Current Biology, 14(10), 881-884.
Slavík, O., et al. (2016). How does agonistic behaviour differ in albino and pigmented fish?. PeerJ, 4, e1937.
Ren, J. Q., et al. (2002). Behavioral visual responses of wild-type and hypopigmented zebrafish. Vision research, 42(3), 293-299.
Slavík, O., et al. (2015). Ostracism of an albino individual by a group of pigmented catfish. Plos one, 10(5), e0128279.
Onyia, U. L., et al. (2016). Growth and survival of normal coloured and albino clarias gariepinus and their reciprocal hybrids. Nigerian Journal of Fisheries and Aquaculture, 4(1), 22-27.
Bondari, K. (1984). Comparative performance of albino and normally pigmented channel catfish in tanks, cages, and ponds. Aquaculture, 37(4), 293-301.
Pérez-Carpinell, J. O. A. Q. U. I. N., et al. (1992). Vision defects in albinism. Optometry and vision science: official publication of the American Academy of Optometry, 69(8), 623-628.
Cho, K., Ryu, C. S., Jeong, S., & Kim, Y. (2020). Potential adverse effect of tyrosinase inhibitors on teleosts: A review. Comparative Biochemistry and Physiology Part C: Toxicology & Pharmacology, 228, 108655.
Maki JA, Cavallin JE, Lott KG, Saari TW, Ankley GT, Villeneuve DL. A method for CRISPR/Cas9 mutation of genes in fathead minnow (Pimephales promelas). Aquat Toxicol. 2020;222:105464. doi:10.1016/j.aquatox.2020.105464